Organism: Pseudomonas fluorescens (strain SBW25)

Member: Fructose-1,6-bisphosphatase class 1, gene fbp (PFLU_0355), UniProt C3K7D6, EC 3.1.3.11
  beta-D-fructose 1,6-bisphosphate + H2O = beta-D-fructose 6-phosphate + phosphate [RHEA:11064]
  Cofactors: Mg(2+)
  Location: Cytoplasm
  Evidence for the pathway: by sequence model
Member: Phosphoenolpyruvate carboxykinase (ATP), gene pckA (PFLU_0267), UniProt C3K4J5, EC 4.1.1.49
  oxaloacetate + ATP = phosphoenolpyruvate + ADP + CO2 [RHEA:18617]
  Cofactors: Mn(2+)
  Location: Cytoplasm
  Evidence for the pathway: by sequence model
Member: Glucose-6-phosphate isomerase, gene pgi (PFLU_5243), UniProt C3K249, EC 5.3.1.9
  alpha-D-glucose 6-phosphate = beta-D-fructose 6-phosphate [RHEA:11816]
  Location: Cytoplasm
  Function: Catalyzes the reversible isomerization of glucose-6-phosphate to fructose-6-phosphate.
  Evidence for the pathway: by sequence model

Pathway: gluconeogenesis (carbohydrate biosynthesis) in Pseudomonas fluorescens (strain SBW25).
